MNXR187488: reaction in the MetaNetX namespace

Reaction: DNA-with-3-prime-pp-5-prime-G-cap (MNXM1101024) + 5-Dephospho-DNA (MNXM729143) = GMP (MNXM1101285) + a deoxyribonucleic acid (MNXM162317) + H(+) (MNXM1)
Mass and charge balanced.
Compounds:
- DNA-with-3-prime-pp-5-prime-G-cap (MNXM1101024; seedM:cpd36462), C15H19N5O16P3*2, charge -3, SMILES [*]OP(=O)([O-])OC[C@H]1O[C@@H]([*])C[C@@H]1OP(=O)([O-])OP(=O)([O-])OC[C@H]1O[C@@H](N2C=NC3=C2N=C(N)NC3=O)[C@H](O)[C@@H]1O
- 5-Dephospho-DNA (MNXM729143; seedM:cpd22130), C5H8O6P*2, charge -1, SMILES [*]OP(=O)([O-])O[C@H]1C[C@H]([*])O[C@@H]1CO
- GMP (MNXM1101285; chebi:58115), C10H12N5O8P, charge -2, SMILES NC1=NC2=C(N=CN2[C@@H]2O[C@H](COP(=O)([O-])[O-])[C@@H](O)[C@H]2O)C(=O)N1
- a deoxyribonucleic acid (MNXM162317; metacycM:DNA-N), C10H14O14P3*4, charge -3, SMILES [*]OP(=O)([O-])OC[C@H]1O[C@@H]([*])C[C@@H]1OP(=O)([O-])OC[C@H]1O[C@@H]([*])C[C@@H]1OP(=O)([O-])O[*]
- H(+) (MNXM1; mnx:PROTON), H, charge 1, SMILES [H+]

The same reaction in each source database:
- ModelSEED rxn47520: 5-Dephospho-DNA + DNA-with-3-prime-pp-5-prime-G-cap = H+ + GMP + DNA-N
